Synthesis of wybutosine at G37 of tRNA(Phe)

Organism: Homo sapiens
Source: Reactome R-HSA-6782861; GO: tRNA modification (GO:0006400)

Parent pathway: tRNA modification in the nucleus and cytosol

Derivatives of wyosine are tricyclic bases found at nucleotide 37 of tRNA(Phe) in eukaryotes. The pathway of wybutosine synthesis begins with a templated guanosine residue and proceeds through 6 steps catalyzed by 5 enzymes: N1 methylation of guanosine, condensation of 1-methylguanosine with pyruvate to yield 4-demethylwyosine, addition of an aminocarboxypropyl group to yield yW-86, methylation of yW-86 to yield yW-72, methylation of yW-72 to yield yW-58, and methoxycarbonylation of yW-58 to yield wybutosine (reviewed in Young and Bandarian 2013, Perche-Letuvée et al. 2014). Wybutosine may further be modified by hydroxylation and methylation. Wyosine derivatives at position 37 of tRNAs participate in translational fidelity by stabilizing codon-anticodon pairing (Konevega et al. 2004) and preventing frameshifting (Waas et al. 2007).
References, PMID: 25629788, 14681588, 23856057, 17623669

Steps in order:

Step 1: TRMT5 methylates guanosine yielding 1-methylguanosine at nucleotide 37 of tRNA(Phe)
TRMT5 transfers a methyl group from S-adenosylmethionine to the 1 position of guanosine-37 of tRNA(Phe) (Brulé et al. 2004, Christian et al. 2013). The yeast homolog, TRM5, catalyzes the same reaction.
Inputs: SAM + tRNA(Phe) containing G-37
Outputs: tRNA(Phe) containing 1-methylG-37 + SAH
Takes place in: nucleoplasm
Enzyme or catalyst: TRMT5, tRNA (guanine(37)-N1)-methyltransferase activity (EC 2.1.1.228)
Where:
  SAM = S-adenosyl-L-methionine zwitterion
  SAH = S-adenosyl-L-homocysteine zwitterion
References, PMID: 15248782, 23887145
Next: step 2

Step 2: TYW1:FMN:4Fe-4S transforms 1-methylguanosine yielding yW-187 (4-demethylwyosine) at nucleotide 37 of tRNA(Phe)
As inferred from homologs in Saccharomyces cerevisiae, TYW1 in a complex with FMN and an iron-sulfur cluster transfers 2 carbon atoms from pyruvate to 1-methylguanosine-37 of tRNA(Phe), yielding yW-187 (4-demethylwyosine) at nucleotide 37.
Inputs: pyruvate + tRNA(Phe) containing 1-methylG-37 + AdoMet
Outputs: CO2 + tRNA(Phe) containing yW-187 at 37 + H2O + 5'-deoxyadenosine + L-Met
Takes place in: cytoplasm
Enzyme or catalyst: TYW1:FMN:4Fe-4S, lyase activity (EC 4)
Where:
  AdoMet = S-adenosyl-L-methionine zwitterion
  L-Met = L-methionine zwitterion
  TYW1:FMN:4Fe-4S = complex of 4Fe-4S cluster, FMN, TYW1
  4Fe-4S cluster = tetra-mu3-sulfido-tetrairon
Next: step 3

Step 3: TRMT12 transforms yW-187 yielding yW-86 at nucleotide 37 of tRNA(Phe)
As inferred from homologs in Saccharomyces cerevisiae, TRM12 transfers an aminocarboxypropyl group from S-adenosymethionine to yW-187 (4-demethylwyosine) at nucleotide 37 of tRNA(Phe), yielding yW-86 (7-((3S)-3-amino-3-carboxypropyl)-4-demethylwyosine) and S-methyl-5'-thioadenosine.
Inputs: AdoMet + tRNA(Phe) containing yW-187 at 37
Outputs: tRNA(Phe) containing yW-86 at 37 + MTAD
Takes place in: cytoplasm
Enzyme or catalyst: TRMT12 (TYW2), transferase activity, transferring alkyl or aryl (other than methyl) groups (EC 2.5, 2.5.1)
Where:
  MTAD = 5'-S-methyl-5'-thioadenosine
References, PMID: 22761755
Next: step 4

Step 4: TYW3 methylates yW-86 yielding yW-72 at nucleotide 37 of tRNA(Phe)
As inferred from homologs in Saccharomyces cerevisiae, TYW3 transfers a methyl group from S-adenosylmethionine to yW-86 (7-((3S)-(3-amino-3-carboxypropyl))-4-demethylwyosine) at nucleotide 37 of tRNA(Phe), yielding yW-72 (7-((3S)-(3-amino-3-carboxypropyl))wyosine) and S-adenosylhomocysteine.
Inputs: tRNA(Phe) containing yW-86 at 37 + AdoMet
Outputs: tRNA(Phe) containing yW-72 at 37 + AdoHcy
Takes place in: cytoplasm
Enzyme or catalyst: TYW3, tRNA methyltransferase activity (EC 2.1.1)
Where:
  AdoHcy = S-adenosyl-L-homocysteine zwitterion
Next: step 7, step 5

Step 5: LCMT2 methylates yW-72 yielding yW-58 at nucleotide 37 of tRNA(Phe)
As inferred from homologues in Saccharomyces cerevisiae, LCMT2 (TYW4) transfers a methyl group from S-adenosylmethionine to yW-72 (7-((3S)-3-amino-3-carboxypropyl)wyosine) at nucleotide 37 of tRNA(Phe), yielding yW-58 (7-((3S)-3-amino-3-(methoxycarbonyl)propyl)wyosine) and S-adenosylhomocysteine.
Inputs: AdoMet + tRNA(Phe) containing yW-72 at 37
Outputs: AdoHcy + tRNA(Phe) containing yW-58 at 37
Takes place in: cytoplasm
Enzyme or catalyst: LCMT2, tRNA methyltransferase activity (EC 2.1.1)
Next: step 6

Step 6: LCMT2 methoxycarbonylates yW-58 yielding yW (wybutosine) at nucleotide 37 of tRNA(Phe)
As inferred from homologues in Saccharomyces cerevisiae, LCMT2 (TYW4) methoxycarbonylates yW-58 (7-((3S)-3-amino-3-(methoxycarbonyl)propyl)wyosine) at nucleotide 37 of tRNA(Phe) yielding yW (wybutosine). A molecule of carbon dioxide is incorporated during the reaction.
Inputs: CO2 + AdoMet + tRNA(Phe) containing yW-58 at 37
Outputs: AdoHcy + tRNA(Phe) containing yW at 37
Takes place in: cytoplasm
Enzyme or catalyst: LCMT2, tRNA methyltransferase activity (EC 2.1.1)

Step 7: TYW5 hydroxylates yW-72 yielding OHyW-72 at nucleotide 37 of tRNA(Phe)
TYW5 uses 2-oxoglutarate and molecular oxygen to hydroxylate yW-72 (7-(3-amino-3-carboxypropyl)wyosine) at nucleotide 37 of tRNA(Phe), yielding OHyW-72 (7-(2-hydroxy-3-amino-3-carboxypropyl)wyosine), carbon dioxide, and succinate (Noma et al. 2010, Kato et al. 2011).
Inputs: O2 + tRNA(Phe) containing yW-72 at 37 + 2OG
Outputs: tRNA(Phe) containing OHyW-72 at 37 + CO2 + SUCCA
Takes place in: cytoplasm
Enzyme or catalyst: TYW5:Fe2+ dimer, 2-oxoglutarate-dependent dioxygenase activity (EC 1.14.11)
Where:
  2OG = 2-oxoglutarate(2-)
  SUCCA = succinate(2-)
  TYW5:Fe2+ dimer = complex of 2 TYW5:Fe2+
  TYW5:Fe2+ = complex of TYW5, Fe2+
References, PMID: 20972222, 20739293
Next: step 8

Step 8: LCMT2 methoxycarbonylates OHyW-72 yielding OHyW (hydroxywybutosine) at nucleotide 37 of tRNA(Phe)
LCMT2 (TYW4) methoxycarbonylates OHyW-72 (7-(2-hydroxy-3-amino-3-carboxypropyl)wyosine) at nucleotide 37 of tRNA(Phe), yielding OHyW (hydroxywybutosine) (Noma et al. 2010).
Inputs: tRNA(Phe) containing OHyW-72 at 37 + AdoMet + CO2
Outputs: AdoHcy + tRNA(Phe) containing OHyW at 37
Takes place in: cytoplasm
Enzyme or catalyst: LCMT2, tRNA methyltransferase activity (EC 2.1.1)
References, PMID: 20739293

Members (6): LCMT2, TRMT5, TYW1, TYW2, TYW3, TYW5